In Vitro Angiogenesis Inhibition and Endothelial Cell Growth and Morphology
In Vitro Angiogenesis Inhibition and Endothelial Cell Growth and Morphology. Arlinda Ljoki, et al. Int J Mol Sci. 2022 Apr;23(8):4277. PMC9025250, F6

VEGFR2 downstream pathway with insertion of some of the inhibitor targets, with the HUVEC morphology indicated by colors. Green: network, blue: cords, red: clusters, orange: dots. Two colors indicate mixed morphology. The exact mechanism of action of suramin is still unknown, but it can bind to VEGF and VEGFR2’s co-receptor neuropilin, (not shown in the figure). From left to right: the SHP2-RAS-RAF-MEK-MAPK pathway, the PLC-PKC-RAS-RAF-MEK-MAPK pathway, the PLC-calcineurin pathway and the PI3K-AKT-mTOR pathway, which results in activation of key transcription factors and prepares the cell for differentiation and/or proliferation. Activation of PLC results in the hydrolysis of PIP2 and leads to generation of DAG and IP3. DAG is an activator of PKC, which among others activates the MAPK signaling pathway, including RAS, the serine/threonine protein kinase RAF and MEK. The RAS-RAF-MEK-MAPK pathway can also be activated by SHP2, which is coupled to VEGFR2 through Gab1. Another action of PLC is activation of calcineurin, a phosphatase that activates the transcription factor NFAT (nuclear factor of activated T cells). PI3K converts PIP2 to PIP3 by phosphorylation and PIP3 activates AKT, which can directly phosphorylate and activate mTOR, which regulates several TFs. Abbreviations: AKT: Ak strain transforming, PKB: protein kinase B, DAG: 1,2-diacylglycerol, Gab1: GRB2-associated-binding protein 1, GR: glucocorticoid receptor, IP3: inositol triphosphate, MAPK: mitogen-activated protein kinase, MEK: MAPK kinase, mTOR: mammalian target of rapamycin, PI3K: phosphatidylinositol 3-kinase, PIP2: phosphatidylinositol-4,5-bisphosphate, PIP3: phosphatidylinositol (3,4,5)-trisphosphate, PKC: protein kinase C, PLC: phospholipase C, RAS: rat sarcoma, RAF: rapidly accelerated fibrosarcoma, SHP2: Src homology phosphotyrosine phosphatase 2, VEGFR2: vascular endothelial growth factor receptor 2.
